# Synj2, synaptojanin 2 (Rattus norvegicus)

Lipid-related gene in the LIPID MAPS Proteome Database (LMP012806). Gene ID 84018. UniProt O55207.

Map Location: 1q11
EC Number: 3.1.3.36
Summary: Inositol 5-phosphatase; may be involved in membrane trafficking and signal transduction pathways [RGD, Feb 2006]
Catalytic Activity: 1-phosphatidyl-1D-myo-inositol 4,5- bisphosphate + H(2)O = 1-phosphatidyl-1D-myo-inositol 4-phosphate + phosphate.
Function: Inositol 5-phosphatase which may be involved in distinct membrane trafficking and signal transduction pathways. May mediate the inhibitory effect of Rac1 on endocytosis (By similarity)
Similarity: Belongs to the synaptojanin family
Similarity: Contains 1 RRM (RNA recognition motif) domain
Similarity: Contains 1 SAC domain. {ECO:0000255 PROSITE- ProRule:PRU00183}.
Similarity: In the central section; belongs to the inositol 1,4,5- trisphosphate 5-phosphatase family
Subcellular Location: Cytoplasm . Cell membrane . Note=Rac1 causes translocation from cytosol to the plasma membrane.
Subcellular Location: Isoform 2A: Mitochondrion. Note=Interaction of isoform 2A with SYNJ2BP/OMP25 results in localization to the mitochondrion.
Subunit: Binds to GRB2 (By similarity). Isoform 2A binds to SYNJ2BP/OMP25
Tissue Specificity: Widely expressed. Isoforms 2B1 and 2B2 are concentrated at nerve terminals in brain and at spermatid manchette in testis.
KEGG pathways: Inositol phosphate metabolism; Metabolic pathways; Phosphatidylinositol signaling system
GO function: inositol-polyphosphate 5-phosphatase activity (IDA); nucleotide binding (IEA); PDZ domain binding (IPI); phosphatidylinositol-4,5-bisphosphate 5-phosphatase activity (IEA); phosphatidylinositol monophosphate phosphatase activity (IDA); RNA binding (IEA); SH3 domain binding (IPI)
GO process: brain development (IEP); inositol phosphate dephosphorylation (IDA); intracellular distribution of mitochondria (IDA); phosphatidylinositol dephosphorylation (IDA)
GO component: axon terminus (IDA); cytoplasm (IDA); cytoplasmic microtubule (IDA); extrinsic component of mitochondrial outer membrane (IDA); perinuclear region of cytoplasm (IDA); ruffle membrane (IDA)
Domains: Domain of unknown function DUF1866; Endonuclease/exonuclease/phosphatase; Inositol polyphosphate-related phosphatase; Nucleotide-binding alpha-beta plait domain; RNA recognition motif domain; SAC domain